probable pyruvate carboxylase (PA1400)

Organism: Pseudomonas aeruginosa PAO1
Location: Cytoplasmic
General function: metabolic process
Specific function: metal ion binding, biotin carboxylase activity, ATP binding, ligase activity, catalytic activity

Gene Ontology
Function: metal ion binding; biotin carboxylase activity; ATP binding; ligase activity; catalytic activity
Process: metabolic process